Target: MORC2
Organism: Homo sapiens
Identifier: Q9Y6X9
Protein name: ATPase MORC2

Regulation collected from pathway and interaction resources:
PAK1 (Serine/threonine-protein kinase PAK 1) activates MORC2 [PhosphoSite, REACH, RLIMS-P, SIGNOR, Sparser, iPTMnet; PMID 23260667, 25888627, 26476214, 29597073, 32863957]
CDK1 (Cyclin-dependent kinase 1) inhibits MORC2 [SIGNOR; PMID 36967563]
PRKACA (cAMP-dependent protein kinase catalytic subunit alpha) activates MORC2 [PhosphoSite, SIGNOR, Sparser; PMID 32401166]
E2F4 (Transcription factor E2F4) regulates transcription of MORC2 [HTRIdb; PMID 17531812]
Phosphorylation at Thr582 by PRKACA [PhosphoSite, SIGNOR, Sparser; PMID 32401166]
Phosphorylation at Thr717 by CDK1 [SIGNOR; PMID 36967563]
Phosphorylation at Thr733 by CDK1 [SIGNOR; PMID 36967563]
Phosphorylation at Ser739 by PAK1 [PhosphoSite, REACH, RLIMS-P, SIGNOR, Sparser; PMID 23260667, 25888627, 26476214, 29597073, 32863957]

Intercellular roles and location: intracellular